MNXR164970: reaction in the MetaNetX namespace

Reaction: a [histone H3] N6,N6-dimethyl-L-lysine-79 + formaldehyde + CO2 + succinate = a [histone H3] N6,N6,N6-trimethyl-L-lysine-79 + 2-oxoglutarate + O2
Mass and charge balanced.
Compounds:
- a [histone H3] N6,N6-dimethyl-L-lysine-79 (MNXM1089752; metacycM:Histone-H3-K79m2), C8H17N2O*2, charge 1, SMILES [*]N[C@@H](CCCC[NH+](C)C)C([*])=O
- formaldehyde (MNXM1364673; chebi:16842), CH2O, charge 0, SMILES [H]C([H])=O
- CO2 (MNXM13; chebi:16526), CO2, charge 0, SMILES O=C=O
- succinate (MNXM25; chebi:30031), C4H4O4, charge -2, SMILES O=C([O-])CCC(=O)[O-]
- a [histone H3] N6,N6,N6-trimethyl-L-lysine-79 (MNXM1089753; metacycM:Histone-H3-K79m3), C9H19N2O*2, charge 1, SMILES [*]N[C@@H](CCCC[N+](C)(C)C)C([*])=O
- 2-oxoglutarate (MNXM1368744; chebi:16810), C5H4O5, charge -2, SMILES O=C([O-])CCC(=O)C(=O)[O-]
- O2 (MNXM735438; chebi:15379), O2, charge 0, SMILES O=O

The same reaction in each source database:
- MetaCyc RXN-20626: a [histone H3] N6,N6,N6-trimethyl-L-lysine-79 + 2-oxoglutarate + dioxygen => a [histone H3] N6,N6-dimethyl-L-lysine-79 + formaldehyde + succinate + CO2
